Automatic matches of the figure's words to Homo sapiens gene names (unchecked): ALX1, ETS1, MB

Caption: Pmar1 de-repression system initiates the entire PMC specification program, and activates Alx1, Ets1 and other PMC regulatory genes (light blue oval), which in turn regulate skeletogenic differentiation genes (dark blue box). Alx1 regulates Snail (and other unknown EMT genes, denoted as X), and Snail represses Cadherin to attenuate the cell-cell adhesion, which allows PMCs to ingress into the blastocoele. Ets1 also regulates PMC ingression via unidentified EMT genes (denoted as Y). A subnetwork of EMT genes (light blue square box) regulates the EMT process of PMCs. The developmental stages shown on the left correspond to the chronological sequences of PMC developmental processes shown on the right.
Paper: The Snail repressor is required for PMC ingression in the sea urchin embryo. Shu-Yu Wu, et al. Development. ;134(6):1061-1070. PMC3045531, F9
Pathway figure: Snail repressor is required for PMC ingression in the sea urchin embryo
